chordin-like protein 1
KEGG ortholog K24520
Symbol: CHRDL1

## Diseases
Megalocornea (H02104)

## Functional classification
KEGG Orthology (KO) > Brite Hierarchies > Protein families: signaling and cellular processes > Domain-containing proteins not elsewhere classified
Domain-containing proteins not elsewhere classified > Von Willebrand domain-containing proteins > VWC domain-containing proteins

## Genes in model organisms
Homo sapiens (human): CHRDL1
Mus musculus (house mouse): Chrdl1
Rattus norvegicus (rat): Chrdl1

## References
Kane R et al. Chordin-like 1, a bone morphogenetic protein-4 antagonist, is upregulated by hypoxia in human retinal pericytes and plays a role in regulating angiogenesis. Mol Vis 14:1138-48 (2008) PMID:18587495
